Glycan: (Gal)3 (GlcNAc)2
KEGG glycan G06996

[Properties]
Mass: 910.8
Composition: (Gal)3 (GlcNAc)2

[Cross-references]
CCSD
GlyTouCan: G32648VR
JCGGDB: JCGG-STR012873
